Organism: Dictyostelium discoideum (Social amoeba)

Sub-pathway: dimethylallyl diphosphate from isopentenyl diphosphate
Step 1 of 1: Isopentenyl-diphosphate Delta-isomerase, gene ipi, UniProt Q9NH02, EC 5.3.3.2
  isopentenyl diphosphate = dimethylallyl diphosphate [RHEA:23284]
  Cofactors: Mg(2+)

Pathway: dimethylallyl diphosphate biosynthesis (isoprenoid biosynthesis) in Dictyostelium discoideum (Social amoeba).
